The B9-Domain Protein Complex Diffusion Barrier for Ciliary Membrane Proteins (CB9DB) Family (TC 8.A.170)
============================================================

Transporter Classification Database family. Class 8: Accessory Factors Involved in Transport; subclass 8.A: Auxiliary transport proteins. 1 transport systems.

8.A.170.1.1  The MKS1 (559 aas; 0 TMSs)-B9D2 (175 aas, possibly 1 N-terminal TMS)-B9D1 (204 aas, possibly 1 N-terminal TMS) diffusion barrier (transition zone (TZ)) complex. These proteins are components of the tectonic-like complex, a complex localized at the transition zone of primary cilia and acting as a barrier that prevents diffusion of transmembrane proteins between the cilia and plasma membranes. The complex is involved in centrosome migration to the apical cell surface during early ciliogenesis (Tammachote et al. 2009). It is required for ciliary structure and function, including a role in regulating length and appropriate number through modulating centrosome duplication. It may also be required for cell branching morphology. The Meckel Syndrome Protein, Meckelin, may be part of the complex (see TC#9.B.77.1.1). MKS1 interacts with Meckelin (TMEM67; MKS3; Dawe et al. 2007).
  Protein: MKS1 (Q9NXB0) - Tectonic-like complex member MKS1 - Homo sapiens (Human) - 1 TMS